Erythromycin C (cpd04020) in ModelSEED biochemistry

formula C36H66NO13, charge 1, mass 720.0; SMILES CC[C@H]1OC(=O)[C@H](C)[C@@H](O[C@H]2C[C@@](C)(O)[C@@H](O)[C@H](C)O2)[C@H](C)[C@@H](O[C@@H]2O[C@H](C)C[C@H]([NH+](C)C)[C@H]2O)[C@](C)(O)C[C@@H](C)C(=O)[C@H](C)[C@@H](O)[C@]1(C)O; InChIKey MWFRKHPRXPSWNT-QNPWSHAKSA-O

Synonyms: (3R,4S,5S,6R,7R,9R,11R,12R,13S,14R)-4-(2,6-dideoxy-3-C-methyl-alpha-L-ribo-hexopyranosyloxy)-14-ethyl-7,12,13-trihydroxy-6-[3,4,6-trideoxy-3-(dimethylazaniumyl)-beta-D-xylo-hexopyranosyloxy]-3,5,7,9,11,13-hexamethyloxacyclotetradecane-2,10-dione; erythromycin C cation

KEGG C06616; MetaCyc CPD-13951; ChEBI 64258

Formed in:
- S-Adenosyl-homocysteine + H+ + Abomacetin <=> S-Adenosyl-L-methionine + Erythromycin C (rxn03809, EC 2.1.1.254)
- H2O [inside] + ATP [inside] + Erythromycin C [inside] => ADP [inside] + Phosphate [inside] + H+ [inside] + Erythromycin C [outside] (rxn18784, EC 3.6.3.44)
- NADPH + O2 + H+ + Erythromycin D => H2O + NADP + Erythromycin C (rxn39504, EC 1.14.13.154)
Consumed in:
- Erythromycin C <=> Erythromycin D (rxn03811, EC 1.14.13.154)
- Erythromycin C + dTDP-L-megosamine <=> H+ + dTDP + Megalomicin A (rxn04367)